a long-chain (3R)-hydroxyacyl-CoA = a long-chain (2E)-enoyl-CoA + H2O
Rhea reaction RHEA:78931

Left side:
- a long-chain (3R)-hydroxyacyl-CoA [long-chain (R)-3-hydroxyacyl-CoA(4−)]: CHEBI:229602; formula C24H35N7O18P3SR, charge -4; SMILES *[C@@H](O)CC(=O)SCCNC(=O)CCNC(=O)[C@H](O)C(C)(C)COP(=O)([O-])OP(=O)([O-])OC[C@H]1O[C@@H](n2cnc3c(N)ncnc32)[C@H](O)[C@@H]1OP(=O)([O-])[O-]
Right side:
- a long-chain (2E)-enoyl-CoA [long-chain 2,3-trans-enoyl CoA(4−)]: CHEBI:83727; formula C24H33N7O17P3SR, charge -4; SMILES */C=C/C(=O)SCCNC(=O)CCNC(=O)[C@H](O)C(C)(C)COP(=O)([O-])OP(=O)([O-])OC[C@H]1O[C@@H](n2cnc3c(N)ncnc32)[C@H](O)[C@@H]1OP(=O)([O-])[O-]
- H2O [water]: CHEBI:15377; formula H2O, charge 0; SMILES O
Reaction SMILES (left to right): *[C@@H](O)CC(=O)SCCNC(=O)CCNC(=O)[C@H](O)C(C)(C)COP(=O)([O-])OP(=O)([O-])OC[C@H]1O[C@@H](N2C=NC3=C2N=CN=C3N)[C@H](O)[C@@H]1OP(=O)([O-])[O-]>>*/C=C/C(=O)SCCNC(=O)CCNC(=O)[C@H](O)C(C)(C)COP(=O)([O-])OP(=O)([O-])OC[C@H]1O[C@@H](N2C=NC3=C2N=CN=C3N)[C@H](O)[C@@H]1OP(=O)([O-])[O-].[H]O[H]
Status: approved, chemically balanced.
Gene Ontology function: GO:0080023 (2E)-enoyl-CoA hydratase activity
Comment: Parent reaction
Specific form of: a (3R)-3-hydroxyacyl-CoA = a (2E)-enoyl-CoA + H2O (RHEA:26526)
General form of 25 reaction(s):
- (3R)-hydroxyoctadecanoyl-CoA = (2E)-octadecenoyl-CoA + H2O (RHEA:39155)
- (3R)-hydroxyhexadecanoyl-CoA = (2E)-hexadecenoyl-CoA + H2O (RHEA:39159)
- (3R)-hydroxyeicosanoyl-CoA = (2E)-eicosenoyl-CoA + H2O (RHEA:39175)
- (3R)-hydroxydocosanoyl-CoA = (2E)-docosenoyl-CoA + H2O (RHEA:39187)
- (3R)-hydroxy-(11Z)-eicosenoyl-CoA = (2E,11Z)-eicosadienoyl-CoA + H2O (RHEA:39247)
- (3R)-hydroxy-(13Z)-docosenoyl-CoA = (2E,13Z)-docosadienoyl-CoA + H2O (RHEA:39259)
- (3R)-hydroxy-(11Z,14Z)-eicosadienoyl-CoA = (2E,11Z,14Z)-eicosatrienoyl-CoA + H2O (RHEA:39303)
- (3R)-hydroxy-(8Z,11Z,14Z)-eicosatrienoyl-CoA = (2E,8Z,11Z,14Z)-eicosatetraenoyl-CoA + H2O (RHEA:39315)
- (3R)-hydroxy-(7Z,10Z,13Z,16Z)-docosatetraenoyl-CoA = (2E,7Z,10Z,13Z,16Z)-docosapentaenoyl-CoA + H2O (RHEA:39327)
- (3R)-hydroxy-(11Z,14Z,17Z)-eicosatrienoyl-CoA = (2E,11Z,14Z,17Z)-eicosatetraenoyl-CoA + H2O (RHEA:39439)
- (3R)-hydroxy-(8Z,11Z,14Z,17Z)-eicosatetraenoyl-CoA = (2E,8Z,11Z,14Z,17Z)-eicosapentaenoyl-CoA + H2O (RHEA:39451)
- (3R)-hydroxy-(7Z,10Z,13Z,16Z,19Z)-docosapentaenoyl-CoA = (2E,7Z,10Z,13Z,16Z,19Z)-docosahexaenoyl-CoA + H2O (RHEA:39463)
- (3R)-hydroxytetradecanoyl-CoA = (2E)-tetradecenoyl-CoA + H2O (RHEA:78643)
- (2E,6Z,9Z,12Z,15Z)-octadecapentaenoyl-CoA + H2O = 3R-hydroxy-(6Z,9Z,12Z,15Z)-octadecatetraenoyl-CoA (RHEA:84807)
- (2E,7Z,10Z,13Z)-hexadecatetraenoyl-CoA + H2O = (3R)-hydroxy-(7Z,10Z,13Z)-hexadecatrienoyl-CoA (RHEA:84811)
- (2E,8Z,11Z)-tetradecatrienoyl-CoA + H2O = (3R)-hydroxy-(8Z,11Z)-tetradecadienoyl-CoA (RHEA:84823)
- (2E,6Z,9Z,12Z)-octadecatetraenoyl-CoA + H2O = (3R)-hydroxy-(6Z,9Z,12Z)-octadecatrienoyl-CoA (RHEA:84915)
- (2E,7Z,10Z)-hexadecatrienoyl-CoA + H2O = (3R)-hydroxy-(7Z,10Z)-hexadecadienoyl-CoA (RHEA:84919)
- (2E,9Z)-octadecadienoyl-CoA + H2O = (3R)-hydroxy-(9Z)-octadecenoyl-CoA (RHEA:86491)
- (2E,7Z)-hexadecadienoyl-CoA + H2O = (3R)-hydroxy-(7Z)-hexadecenoyl-CoA (RHEA:86587)
- (2E,5Z)-tetradecadienoyl-CoA + H2O = (3R)-hydroxy-(5Z)-tetradecenoyl-CoA (RHEA:86595)
- (2E,11Z)-docosadienoyl-CoA + H2O = (3R)-hydroxy-(11Z)-docosenoyl-CoA (RHEA:87091)
- (2E,9Z)-eicosadienoyl-CoA + H2O = (3R)-hydroxy-(9Z)-eicosenoyl-CoA (RHEA:87095)
- (2E,7Z)-octadecadienoyl-CoA + H2O = (3R)-hydroxy-(7Z)-octadecenoyl-CoA (RHEA:87111)
- (2E,5Z)-hexadecadienoyl-CoA + H2O = (3R)-hydroxy-(5Z)-hexadecenoyl-CoA (RHEA:87115)

Enzymes curated in Swiss-Prot (3 proteins, 3 organisms):
- Homo sapiens (Human): HSD17B4, Peroxisomal multifunctional enzyme type 2 (P51659; physiological direction right-to-left; experimental; PMID:15060085)
- Mus musculus (Mouse): Hsd17b4, Peroxisomal multifunctional enzyme type 2 (P51660; physiological direction right-to-left; by similarity)
- Rattus norvegicus (Rat): Hsd17b4, Peroxisomal multifunctional enzyme type 2 (P97852; physiological direction right-to-left; by similarity)
